beta-D-galactosyl-(1<->1')-N-hexadecanoylsphinganine (cpd41320) in ModelSEED biochemistry

formula C40H79NO8, charge 0; SMILES CCCCCCCCCCCCCCCC(=O)N[C@@H](CO[C@@H]1O[C@H](CO)[C@H](O)[C@H](O)[C@H]1O)[C@H](O)CCCCCCCCCCCCCCC; InChIKey BLGKYYVFGMKTEZ-VEZWYSRTSA-N

Synonyms: GalCer(d18:0/16:0); N-(hexadecanoyl)-1-beta-galactosyl-sphinganine; N-[(2S,3R)-1-(beta-D-galactopyranosyloxy)-3-hydroxyoctadecan-2-yl]hexadecanamide; beta-D-galactosyl-(1<->1')-N-palmitoylsphinganine

MetaCyc CPD-25370; ChEBI 84783

Consumed in:
- H2O + beta-D-galactosyl-(1<->1')-N-hexadecanoylsphinganine <=> beta D-Galactose + C16 dihydroceramide (rxn56769)
- H2O + beta-D-galactosyl-(1<->1')-N-hexadecanoylsphinganine <=> Galactose + C16 dihydroceramide (rxn60550)